Organism: Mus musculus
Source: miRTarBase
Content: experimentally tested microRNA to target interactions; genes are those of the organism named

Repressed targets with strong evidence (11):
- Abhd5 (abhydrolase domain containing 5): Luciferase reporter assay, Western blot (site CGGAGAGACUUUGGGCUUGACUGCGAU, CGGAGAGACUUUGGGCUUGACUACAAU); PMID 25958325
- Dcx (doublecortin): Immunofluorescence, Luciferase reporter assay, qRT-PCR, Western blot; PMID 27222923
- Foxp1 (forkhead box P1): Reporter assay; PMID 21248104
- Mapk14 (mitogen-activated protein kinase 14): Luciferase reporter assay; PMID 27905005
- Nf1 (neurofibromin 1): Luciferase reporter assay (site AGGAUUGCAUUUAGUCACUGUGA); PMID 23056445
- Nrp1 (neuropilin 1): ELISA, Flow cytometry, Luciferase reporter assay, Microarray, qRT-PCR, Western blotting (site CCCUCAACUUAGCUCCACUGUGA); PMID 32500307
- Pax3 (paired box 3): Luciferase reporter assay, qRT-PCR (site CUGAUCUUGCCCCUA ACUGUGAA, CUGAUCUUGCCCCUA AATTTTAA); PMID 22541023
- Ppara (peroxisome proliferator activated receptor alpha): Luciferase reporter assay, qRT-PCR; PMID 22541023
- Runx1 (runt related transcription factor 1): Luciferase reporter assay, qRT-PCR (site GAAUCCCGGAGGGAAACUGUGAA, ATCCCGGAGGGAACCGGGAA); PMID 22541023
- Snap25 (synaptosomal-associated protein 25): , Luciferase reporter assay, Western blotting, qRT-PCR, Immunofluorescence (site UAUUGUUCUUGUAAAACUGUGAC); PMID 34151409
- Syt1 (synaptotagmin I): , Luciferase reporter assay, Western blotting, qRT-PCR, Immunofluorescence (site GACUGCUCUGUGUAACACUGUGA); PMID 34151409

Tested and not found to be a functional target (1):
- Pou4f2 (POU domain, class 4, transcription factor 2): GFP reporter assay, Northern blot, Western blot, qRT-PCR; PMID 17490655

Weak evidence from HITS-CLIP, PMID 19536157 (1):
Tmem178b

Weak evidence from HITS-CLIP, PMID 21258322 (21):
E2f1 Mier1 Angel2 Tmem179 Ranbp17 Gdpgp1 Sh2d4a Apc2 Btbd16 Cmtm7 Zfp970 Srxn1 Wfs1 Arvcf Trem1 Gpcpd1 Sox7 Mrpl35 Gk5 Neurod6 Ing5

Weak evidence from HITS-CLIP, PMID 23142080 (8):
Foxq1, Rad51c, Ms4a15, Hpca, Dnajb6, Dcaf5, Or10ad1, Zfp772

Weak evidence from HITS-CLIP, PMID 23597149 (2):
- Lifr (LIF receptor alpha)
- Wars2 (tryptophanyl tRNA synthetase 2 (mitochondrial))

Weak evidence from HITS-CLIP, PMID 25083871 (13):
- Arhgef11 (Rho guanine nucleotide exchange factor 11)
- Bcas1 (brain enriched myelin associated protein 1)
- Bhmt2 (betaine-homocysteine methyltransferase 2)
- Csnk1e (casein kinase 1, epsilon)
- Cxcl15 (C-X-C motif chemokine ligand 15)
- Dcbld2 (discoidin, CUB and LCCL domain containing 2)
- Irf1 (interferon regulatory factor 1)
- Nkain1 (Na+/K+ transporting ATPase interacting 1)
- Ret (ret proto-oncogene)
- Srek1 (splicing regulatory glutamine/lysine-rich protein 1)
- Tbx22 (T-box 22)
- Zc3hav1l (zinc finger CCCH-type, antiviral 1-like)
- Zfp329 (zinc finger protein 329)

microRNA: mmu-miR-128-3p
